Pathway: tetrahydrofolate interconversion
Organism: Acinetobacter baumannii (strain ATCC 17978 / DSM 105126 / CIP 53.77 / LMG 1025 / NCDC KC755 / 5377)

Class: One-carbon metabolism

Member: Bifunctional protein FolD, gene folD (A1S_2674), UniProt A3M846, EC 1.5.1.5, 3.5.4.9
  (6R)-5,10-methylene-5,6,7,8-tetrahydrofolate + NADP(+) = (6R)-5,10-methenyltetrahydrofolate + NADPH [RHEA:22812]
  (6R)-5,10-methenyltetrahydrofolate + H2O = (6R)-10-formyltetrahydrofolate + H(+) [RHEA:23700]
  Function: Catalyzes the oxidation of 5,10-methylenetetrahydrofolate to 5,10-methenyltetrahydrofolate and then the hydrolysis of 5,10-methenyltetrahydrofolate to 10-formyltetrahydrofolate.
  Evidence for the pathway: by sequence model
Member: Serine hydroxymethyltransferase, gene glyA (A1S_2307), UniProt A3M736, EC 2.1.2.1
  (6R)-5,10-methylene-5,6,7,8-tetrahydrofolate + glycine + H2O = (6S)-5,6,7,8-tetrahydrofolate + L-serine [RHEA:15481]
  Cofactors: pyridoxal 5'-phosphate
  Location: Cytoplasm
  Function: Catalyzes the reversible interconversion of serine and glycine with tetrahydrofolate (THF) serving as the one-carbon carrier. This reaction serves as the major source of one-carbon groups required for the biosynthesis of purines, thymidylate, methionine, and other important biomolecules. Also exhibits THF-independent aldolase activity toward beta-hydroxyamino acids, producing glycine and aldehydes, via a retro-aldol mechanism.
  Evidence for the pathway: by sequence model
